MNXR197874: zeatin 9-aminocarboxyethyltransferase

Reaction: zeatin (MNXM1371471) + O-acetyl-L-serine (MNXM418) = H(+) (MNXM1) + acetate (MNXM26) + L-lupinate (MNXM735494)
Mass and charge balanced.
Compounds:
- zeatin (MNXM1371471; chebi:15333), C10H13N5O, charge 0, SMILES CC(=CCNC1=NC=NC2=C1N=CN2)CO
- O-acetyl-L-serine (MNXM418; chebi:58340), C5H9NO4, charge 0, SMILES CC(=O)OC[C@H]([NH3+])C(=O)[O-]
- H(+) (MNXM1; mnx:PROTON), H, charge 1, SMILES [H+]
- acetate (MNXM26; chebi:30089), C2H3O2, charge -1, SMILES CC(=O)[O-]
- L-lupinate (MNXM735494; chebi:58927), C13H18N6O3, charge 0, SMILES C/C(=C\CNC1=NC=NC2=C1N=CN2C[C@H]([NH3+])C(=O)[O-])CO
EC numbers: 2.5.1.50 (zeatin 9-aminocarboxyethyltransferase)

The same reaction in each source database:
- Rhea 17333: zeatin + O-acetyl-L-serine = L-lupinate + acetate + H(+)
